coenzyme B biosynthesis

Source: MetaCyc pathway diagram

Identifier: P241-PWY

Processes:
1. (2R)-homocitrate => cis-homoaconitate + H2O
   catalysed by: methanogen homoaconitase (HacB, HacA); homoaconitase
2. cis-homoaconitate + H2O => (1R,2S)-homoisocitrate
   catalysed by: homoaconitase (LysU, LysT); homoaconitase; methanogen homoaconitase (HacB, HacA) (inhibited by trans-homoaconitate, (2S)-homocitrate)
3. NAD+ + (1R,2S)-homoisocitrate => 2-oxoadipate + NADH + CO2
   catalysed by: AksF; homo-isocitrate dehydrogenase; homoisocitrate dehydrogenase
4. H+ + (2R)-homocitrate + coenzyme A <=> H2O + acetyl-CoA + 2-oxoglutarate
   catalysed by: homocitrate synthase; Hcs (inhibited by S-(2-aminoethyl)-L-cysteine, lys, arg); NifV; AksA; homocitrate synthase [nuclear lumen]
5. H2O + 2-oxoadipate + acetyl-CoA => H+ + coenzyme A + dihomocitrate
   catalysed by: AksA
6. dihomocitrate => cis-(homo)2aconitate + H2O
   catalysed by: methanogen homoaconitase (HacB, HacA)
7. cis-(homo)2aconitate + H2O => (-)threo-iso(homo)2citrate
   catalysed by: methanogen homoaconitase (HacB, HacA)
8. (-)threo-iso(homo)2citrate + NAD+ => NADH + CO2 + 2-oxopimelate
   catalysed by: AksF
9. H2O + acetyl-CoA + 2-oxopimelate => H+ + trihomocitrate + coenzyme A
   catalysed by: AksA
10. trihomocitrate => H2O + cis-(homo)3aconitate
   catalysed by: methanogen homoaconitase (HacB, HacA)
11. cis-(homo)3aconitate + H2O => (-)threo-iso(homo)3citrate
   catalysed by: methanogen homoaconitase (HacB, HacA)
12. (-)threo-iso(homo)3citrate + NAD+ => CO2 + NADH + 2-oxosuberate
   catalysed by: AksF
13. 2-oxosuberate + H+ => CO2 + 7-oxoheptanoate
14. hydrogen sulfide + A(H2) + 7-oxoheptanoate => H2O + 7-mercaptoheptanoate + A
15. 7-mercaptoheptanoate + thr + ATP => ADP + phosphate + H+ + 7-mercaptoheptanoylthreonine
16. 7-mercaptoheptanoylthreonine + ATP => H+ + ADP + coenzyme B
